Basic metabolic pathways in C
Genome Sequence and Comparative Analysis of the  Solvent-Producing Bacterium Clostridium acetobutylicum. Jörk Nölling, et al. J Bacteriol. 2001 Aug;183(16):4823-4838. PMC99537, F5

Overview of the basic metabolic pathways in C. acetobutylicum. The pathways are color coded as follows: catabolism of hydrocarbohydrates to pyruvate, purple; (incomplete) TCA cycle, brown; solventogenesis, blue; biosynthetic pathways, orange; urea cycle, forest green; nitrate and sulfate reduction and nitrogen fixation, black. Reactions for which no certain candidate enzyme was found are shown by dashed arrows. Phylogenetic affinities of genes of solventogenesis are shown by color: red for proteobacterial affinity; light green for Bacillus/Clostridium group; magenta for archaea. Genes with uncertain affinity are in blue. Different arrow shapes show that the respective genes are organized in operons. Numbers in the solventogenesis pathway correspond to the following enzymes: 1, phosphotransacetylase; 2, acetatekinase; 3, thiolase; 4, beta-hydroxybutyryl-CoA dehydrogenase; 5, crotonase; 6, butyryl-CoA dehydrogenase; 7, phosphotransbutyrylase; 8, butyrate kinase; 9, acetoacetyl-CoA:acyl-CoA transferase; 10, butyraldehyde dehydrogenase; 11, butanol dehydrogenase; 12, acetoacetate decarboxylase; 13, acetaldehyde dehydrogenase; 14, ethanol dehydrogenase; 15, pyruvate decarboxylase. Transporters are grouped by major categories, and the total number of transporters of each group is indicated in parentheses. The number of ABC transporters was estimated as the number of ABC-type ATPases. A more detailed breakdown of the transporters follows. ABC-type uptake transporters: nitrate, sulfate, phosphate, molybdate, ferrichrome, spermidine/putrescine, ribose, peptide, glycerol-3P (one of each); proline/glycine betaine, multidrug/protein/lipid (two paralogs of each); iron, cobalt (three paralogs); sugar, amino acid (five copies); oligopeptide (six copies). ABC-type efflux transporters: polysaccharide, Na+, (one of each), various specificities, homologous to eukaryotic P-glycoprotein (32 paralogs). P-type ATPases: K+, heavy metal (one of each), cation (three paralogs). Channels and pores: chloride, potassium (one of each). Electrochemical-driven transporters: formate/nitrite, ammonium, C4-dicarboxylate, proton/sodium-glutamate, transporter of cations and cationic drugs, 2-oxoglutarate/malate translocator (one of each); Na+/H+ antiporter, gluconate/proton symporter (two paralogs), Mn2+/H+ transporter, NRAMP family, Na:galactoside symporter family, Co/Zn/Cd symporter (four paralogs), amino acid transporters (12 paralogs), sugar-proton symporter (30 paralogs). PTS (phosphoenolpyruvate-dependant phosphotransferase system): mannitol, fructose, cellobiose, fructose (mannose), galactitol/fructose, lactose, N-acetylglucosamine, arbutin (one of each); glucose, beta-glucosides (two paralogs). Incompletely characterized transporters: xanthine, uracil, arsenite efflux pump (one of each); magnesium and cobalt transporter ferrous iron transport FeoA/FeoB (two paralogs), O-antigen transporter family (six paralogs). Abbreviations: IISP, type II general secretory pathway; PRPP, phosphoribosyl-pyrophosphate; 4Hfolate, tetrahydrofolate; APS, adenylylsulphate; PAPS, phosphoadenylylsulfate; MPS, methyl-accepting chemotaxis protein. Domain architectures of proteins involved in cellulose (A) and xylan degradation (B). Domain name abbreviations: D, dockerin; Ric, ricin; Cel, cellulose binding; SL, S layer; CAD, cell adhesion domain; GK, “Greek key” domain. Signal peptide is shown by an arrow. Gene identifiers of proteins with unique domain organizations are in red.

Automatic matches of the figure's words to Homo sapiens gene names (unchecked): GHR, FES, PTS
